Type: peptide

Targets:
1. PKR1 [PROKR1] (agonist, full agonist; pIC50 7.5; human; PMID 15772293)
2. PKR2 [PROKR2] (agonist, full agonist; pIC50 6.0; human; PMID 15772293)

Ligand: prokineticin-2β